L-arabinose degradation via L-ribulose in Thermotoga petrophila (strain ATCC BAA-488 / DSM 13995 / JCM 10881 / RKU-1)

Class: Carbohydrate degradation

Sub-pathway: D-xylulose 5-phosphate from L-arabinose (bacterial route)
Step 1 of 3: L-arabinose isomerase, gene araA (Tpet_0648), UniProt A5IKE5, EC 5.3.1.4
  beta-L-arabinopyranose = L-ribulose [RHEA:14821]
  Cofactors: Mn(2+)
  Function: Catalyzes the conversion of L-arabinose to L-ribulose.
  Evidence for the pathway: by sequence model
